Endophytic fungus Pseudodidymocyrtis lobariellae KL27 promotes taxol biosynthesis and accumulation in Taxus chinensis
Endophytic fungus Pseudodidymocyrtis lobariellae KL27 promotes taxol biosynthesis and accumulation in Taxus chinensis. Xiaoying Cao, et al. BMC Plant Biol. 2022;22:12. PMC8722197, F6

Schematic diagram of the JA signaling-medicated response to KL27-FB elicitation and its regulation of the taxol biosynthesis pathway. The solid arrow indicates that are directly activated the protein or up-regulated the gene expression, The dotted arrow indicates that are indirectly up-regulated the genes expression, ‘┤’ indicates that are directly represses the protein function or gene expression

Text mining of the figure suggests these Homo sapiens genes: MYB, PAM, ERF
